CACNA1G: pathway-derived functional interactions
Reactome functional interaction network. Organism: Homo sapiens.

- CACNA1G is functionally linked, without direction, to [same complex, shared input] NCAM1.